Relations of Homo sapiens PPP1R35-AS1 in Comparative Toxicogenomics Database, through Pathway Commons

PPP1R35-AS1 is affected by S-(1,2-dichlorovinyl)-L-cysteine [PMID 35811015]; methylisothiazolinone [PMID 31629900].